A biochemical reaction

Equation
3,5-Dihydroxyphenylacetyl-CoA + Oxygen <=> 3,5-Dihydroxyphenylglyoxylate + CoA

Compounds
  Oxygen (C00007, O2)
  CoA (C00010, C21H36N7O16P3S)
  3,5-Dihydroxyphenylacetyl-CoA (C12324, C29H42N7O19P3S)
  3,5-Dihydroxyphenylglyoxylate (C12325, C8H6O5)

Substrate-product pairs
  CoA / 3,5-Dihydroxyphenylacetyl-CoA (RC00004)
  3,5-Dihydroxyphenylacetyl-CoA / 3,5-Dihydroxyphenylglyoxylate (RC01655)

Pathways
  Biosynthesis of vancomycin group antibiotics (map01055)
  Biosynthesis of secondary metabolites (map01110)

The reaction described above: 3,5-dihydroxyphenylacetyl-CoA:oxygen oxidoreductase (3,5-dihydroxyphenylglyoxylate-forming)
KEGG reaction R06624

Enzymes
  (3,5-dihydroxyphenyl)acetyl-CoA 1,2-dioxygenase (EC 1.13.11.80)

Orthologs
  (3,5-dihydroxyphenyl)acetyl-CoA 1,2-dioxygenase (dpgC, K16427)

Comment
  cofactor-independent dioxygenase,DpgC

Cross-references
  RHEA: 44635
